2,2',4,5'-tetrabromodiphenyl ether
Sparus aurata, Comparative Toxicogenomics Database, MeSH C572625

Interactions in context:
- 2,2',4,5'-tetrabromodiphenyl ether inhibits the reaction [Triiodothyronine binds to TTR protein] (PMID 17553549)
